Organism: Bos taurus
Type: enzyme
EC: 6.3.2.25
General function: Involved in ATP binding
Specific function: Catalyzes the post-translational addition of a tyrosine to the C-terminal end of detyrosinated alpha-tubulin.

Associated metabolites
L-Tyrosine; Magnesium; Potassium

Protein: Tubulin--tyrosine ligase (gene TTL, UniProt P38584, BMDBP00505)